Ortholog: leukocyte immunoglobulin-like receptor
KEGG ortholog K06512
Symbol: LILR, CD85

Pathways
  Osteoclast differentiation (map04380)
  B cell receptor signaling pathway (map04662)

Functional classification
  KEGG Orthology (KO) > Brite Hierarchies > Protein families: signaling and cellular processes > Cell adhesion molecules
  KEGG Orthology (KO) > Brite Hierarchies > Protein families: signaling and cellular processes > CD molecules
  Cell adhesion molecules > Immunoglobulin superfamily > Other
  CD molecules > Proteins

Genes in model organisms
  Homo sapiens (human): 102725035, LILRB2, 107987425, 107987441, 107987462, LILRB1, LILRB5, LILRB4, LILRA1, LILRB3, LILRA3, LILRA2, 112268336, 112268337, 112268340, LILRA4, LILRA5, LILRA6
  Mus musculus (house mouse): Pira12, Pira13, Lilrb4b, Lilrb4a, Pira1, Pira11, Pira2, Lilra6, Pira4, Pira6, Pira7, Pirb, Lilra5
  Rattus norvegicus (rat): Lilrb1, 134485274, Lilrb4, Lilrb3, Pira2, Lilrb2, Pirb, Lilrc2, Lilra5

References
  Borges L et al. A family of human lymphoid and myeloid Ig-like receptors, some of which bind to MHC class I molecules. J Immunol 159:5192-6 (1997) PMID:9548455
  Fanger NA et al. The MHC class I binding proteins LIR-1 and LIR-2 inhibit Fc receptor-mediated signaling in monocytes. PMID:9842885
